MNXR186135: mannosyl-oligosaccharide 1,2-alpha-mannosidase

Reaction: N(4)-(alpha-D-Man-(1->2)-alpha-D-Man-(1->3)-[alpha-D-Man-(1->3)-[alpha-D-Man-(1->6)]-alpha-D-Man-(1->2)-alpha-D-Man-(1->6)]-beta-D-Man-(1->4)-beta-D-GlcNAc-(1->4)-beta-D-GlcNAc)-L-Asn residue (MNXM2839) + H2O (WATER) = beta-D-mannose (MNXM731842) + Man6(GlcNAc)2-[protein] (isomer 6A1,2B1) (MNXM743933)
Mass and charge balanced.
Compounds:
- N(4)-(alpha-D-Man-(1->2)-alpha-D-Man-(1->3)-[alpha-D-Man-(1->3)-[alpha-D-Man-(1->6)]-alpha-D-Man-(1->2)-alpha-D-Man-(1->6)]-beta-D-Man-(1->4)-beta-D-GlcNAc-(1->4)-beta-D-GlcNAc)-L-Asn residue (MNXM2839; chebi:60637), C62H102N4O47*2, charge 0, SMILES [*]N[C@@H](CC(=O)N[C@@H]1O[C@H](CO)[C@@H](O[C@@H]2O[C@H](CO)[C@@H](O[C@@H]3O[C@H](CO[C@H]4O[C@H](CO[C@H]5O[C@H](CO)[C@@H](O)[C@H](O)[C@@H]5O[C@H]5O[C@H](CO)[C@@H](O)[C@H](O)[C@@H]5O)[C@@H](O)[C@H](O[C@H]5O[C@H](CO)[C@@H](O)[C@H](O)[C@@H]5O)[C@@H]4O)[C@@H](O)[C@H](O[C@H]4O[C@H](CO)[C@@H](O)[C@H](O)[C@@H]4O[C@H]4O[C@H](CO)[C@@H](O)[C@H](O)[C@@H]4O)[C@@H]3O)[C@H](O)[C@H]2NC(C)=O)[C@H](O)[C@H]1NC(C)=O)C([*])=O
- H2O (WATER; mnx:WATER), H2O, charge 0, SMILES [H]O[H]
- beta-D-mannose (MNXM731842; chebi:28563), C6H12O6, charge 0, SMILES OC[C@H]1O[C@@H](O)[C@@H](O)[C@@H](O)[C@@H]1O
- Man6(GlcNAc)2-[protein] (isomer 6A1,2B1) (MNXM743933; metacycM:Man6GlcNAc2-protein-A12B1), C56H92N4O42*2, charge 0, SMILES [*]N[C@@H](CC(=O)N[C@@H]1O[C@H](CO)[C@@H](O[C@@H]2O[C@H](CO)[C@@H](O[C@@H]3O[C@H](CO[C@H]4O[C@H](CO[C@H]5O[C@H](CO)[C@@H](O)[C@H](O)[C@@H]5O[C@H]5O[C@H](CO)[C@@H](O)[C@H](O)[C@@H]5O)[C@@H](O)[C@H](O[C@H]5O[C@H](CO)[C@@H](O)[C@H](O)[C@@H]5O)[C@@H]4O)[C@@H](O)[C@H](O[C@H]4O[C@H](CO)[C@@H](O)[C@H](O)[C@@H]4O)[C@@H]3O)[C@H](O)[C@H]2NC(C)=O)[C@H](O)[C@H]1NC(C)=O)C([*])=O
EC numbers: 3.2.1.113 (mannosyl-oligosaccharide 1,2-alpha-mannosidase)

The same reaction in each source database:
- MetaCyc RXN-18927: Man7(GlcNAc)2-protein (isomer 7A1,2,3B1) + H2O => Man6(GlcNAc)2-[protein] (isomer 6A1,2B1) + beta-D-mannopyranose
- ModelSEED rxn45146: H2O + Man7GlcNAc2-protein-A123B1 = beta-D-Mannose + Man6GlcNAc2-protein-A12B1
